Organism: Mus musculus

Ligands in cell-cell communication lists:
Clstn1 (Calsyntenin-1): listed by NicheNet v1; predicted
Nectin2 (Nectin-2): listed by ConnectomeDB2025; PMID 26755705, 30659054, 33147937
Plxnb2 (Plexin-B2): listed by NicheNet v1; predicted

Receptor: Pvrig